Xylan degradation in Coprinopsis cinerea (strain Okayama-7 / 130 / ATCC MYA-4618 / FGSC 9003) (Inky cap fungus) (Hormographiella aspergillata)

Class: Glycan degradation

Member: Acetylxylan esterase, gene CC1G_12850, UniProt A8PB24, EC 3.1.1.72
  Deacetylation of xylans and xylo-oligosaccharides. PMID:23180549
  Location: Secreted
  Evidence for the pathway: curator inference (PMID:23180549)
